Reaction: ATP + dUMP <-> ADP + dUDP (SABIO-RK)

Escherichia coli: UMP/CMP kinase (EC 2.7.4.14). Source: CMP kinase from Escherichia coli is structurally related to other nucleoside monophosphate kinases (PMID 8576266).
  dUMP + ATP => dUDP + ADP; recombinant; pH 7.4, 30 °C; Vmax 5.833e-06 mol s^-1 g^-1, concentration(dUMP) 2.5e-05 to 0.002 M, Km(dUMP) 0.00146 M, concentration(ATP) 0.001 M
Homo sapiens: UMP/CMP kinase (EC 2.7.4.14), CMPK1 (P30085). Source: Phosphorylation of deoxycytidine analog monophosphates by UMP-CMP kinase: molecular characterization of the human enzyme (PMID 10462544).
  ATP + dUMP => dUDP + ADP; rate law Michaelis-Menten; recombinant; pH 7, 37 °C; Vmax/Km(dUMP) 0.0006667 l g^-1 s^-1, concentration(ATP) 0.001 M, Vmax 3.833e-06 mol s^-1 g^-1, Km(dUMP) 0.0059 M, concentration(dUMP) 8e-06 to 0.01 M
  ATP + dUMP => ADP + dUDP; activated by 1,4-Dithiothreitol; rate law Michaelis-Menten; recombinant; pH 7, 37 °C; concentration(dUMP) 8e-06 to 0.01 M, Vmax/Km(dUMP) 0.0003333 l g^-1 s^-1, Vmax 2e-06 mol s^-1 g^-1, Km(dUMP) 0.0059 M, concentration(ATP) 0.001 M, concentration(1,4-Dithiothreitol) 0.01 M
Homo sapiens: UMP/CMP kinase (EC 2.7.4.14), CMPK2 (Q5EBM0). Source: Human UMP-CMP kinase 2, a novel nucleoside monophosphate kinase localized in mitochondria (PMID 17999954).
  dUMP + ATP => ADP + dUDP; rate law Michaelis-Menten; recombinant; pH 8, 37 °C; Km(dUMP) 0.0001 ± 4e-05 M, concentration(dUMP) 0.001 M, Vmax 8e-06 ± 2e-06 mol s^-1 g^-1, Vmax/Km(dUMP) 0.8 l g^-1 s^-1, concentration(unknown compound) 0.01 to 0.1 mg/ml, concentration(ATP) 0.005 M
Mycobacterium tuberculosis: dTMP kinase (EC 2.7.4.9), tmk (P9WKE1). Source: Thymidylate kinase of Mycobacterium tuberculosis: a chimera sharing properties common to eukaryotic and bacterial enzymes (PMID 11369858).
  dUMP + ATP => dUDP + ADP; recombinant; pH 7.4, 30 °C; concentration(dUMP) 5e-05 to 0.0036 M, Vmax 5.833e-05 mol s^-1 g^-1, Km(dUMP) 0.0021 M, concentration(ATP) 0.0005 M